MNXR154130: Oxidation of 3-alpha-iso-pravastatin to 7-hydroxy-3-alpha-iso-pravastatin in hepatocytes

Reaction: 3-alpha-iso-pravastatin (MNXM1091850) + O2 (MNXM735438) + NADPH (MNXM738702) = NADP(+) (MNXM5) + 7-hydroxy-3-alpha-iso-pravastatin (MNXM744475) + H2O (WATER)
Not balanced or not checked.
Compounds:
- 3-alpha-iso-pravastatin (MNXM1091850; biggM:3ispvs)
- O2 (MNXM735438; chebi:15379), O2, charge 0, SMILES O=O
- NADPH (MNXM738702; chebi:57783), C21H26N7O17P3, charge -4, SMILES NC(=O)C1=CN([C@@H]2O[C@H](COP(=O)([O-])OP(=O)([O-])OC[C@H]3O[C@@H](N4C=NC5=C4N=CN=C5N)[C@H](OP(=O)([O-])[O-])[C@@H]3O)[C@@H](O)[C@H]2O)C=CC1
- NADP(+) (MNXM5; chebi:58349), C21H25N7O17P3, charge -3, SMILES NC(=O)C1=CC=C[N+]([C@@H]2O[C@H](COP(=O)([O-])OP(=O)([O-])OC[C@H]3O[C@@H](N4C=NC5=C4N=CN=C5N)[C@H](OP(=O)([O-])[O-])[C@@H]3O)[C@@H](O)[C@H]2O)=C1
- 7-hydroxy-3-alpha-iso-pravastatin (MNXM744475; biggM:7hpvs), C23H35NaO8, charge 0, SMILES CCC(C)C(=O)OC1C(O)C=CC2=CC(O)C(C)C(CCC(O)CC(O)CC(=O)O[Na])C21
- H2O (WATER; mnx:WATER), H2O, charge 0, SMILES [H]O[H]

The same reaction in each source database:
- BiGG 7HPVShc (Oxidation of 3-alpha-iso-pravastatin to 7-hydroxy-3-alpha-iso-pravastatin in hepatocytes): H2O H2O + Nicotinamide adenine dinucleotide phosphate + 7-hydroxy-3-alpha-iso-pravastatin = H+ + Nicotinamide adenine dinucleotide phosphate - reduced + O2 O2 + 3-alpha-iso-pravastatin
